Organism: Homo sapiens
Source: UbiBrowser, known E3 ligase substrates

Substrates (1):
- IRF3 (interferon regulatory factor 3): PMID 18711448

E3 family: RING
E3 ubiquitin ligase: TRIM36 (tripartite motif containing 36)
